RHEA:80583: (iso)eugenol O-methyltransferase

Enzyme classification: EC 2.1.1.146, (iso)eugenol O-methyltransferase
Equation: chavicol + S-adenosyl-L-methionine = O-methylchavicol + S-adenosyl-L-homocysteine + H(+)
Left side:
- chavicol: CHEBI:50158; formula C9H10O, charge 0; SMILES C=CCc1ccc(O)cc1
- S-adenosyl-L-methionine [S-adenosyl-L-methionine zwitterion]: CHEBI:59789; formula C15H23N6O5S, charge 1; SMILES C[S+](CC[C@H]([NH3+])C(=O)[O-])C[C@H]1O[C@@H](n2cnc3c(N)ncnc32)[C@H](O)[C@@H]1O
Right side:
- O-methylchavicol [estragole]: CHEBI:4867; formula C10H12O, charge 0; SMILES C=CCc1ccc(OC)cc1
- S-adenosyl-L-homocysteine [S-adenosyl-L-homocysteine zwitterion]: CHEBI:57856; formula C14H20N6O5S, charge 0; SMILES Nc1ncnc2c1ncn2[C@@H]1O[C@H](CSCC[C@H]([NH3+])C(=O)[O-])[C@@H](O)[C@H]1O
- H(+) [hydron]: CHEBI:15378; formula H, charge 1; SMILES [H+]
Reaction SMILES (left to right): C=CCC1=CC=C(O)C=C1.C[S+](CC[C@H]([NH3+])C(=O)[O-])C[C@H]1O[C@@H](N2C=NC3=C2N=CN=C3N)[C@H](O)[C@@H]1O>>C=CCC1=CC=C(OC)C=C1.NC1=NC=NC2=C1N=CN2[C@@H]1O[C@H](CSCC[C@H]([NH3+])C(=O)[O-])[C@@H](O)[C@H]1O.[H+]
Status: approved, chemically balanced.
Cross-references: MetaCyc RXN-6742; KEGG R10251

Literature: PMID:11884690
